EC 3.4.21.89: Signal peptidase I (BRENDA) (part 4 of 8)
Reaction: Cleavage of hydrophobic, N-terminal signal or leader sequences

Inhibitors (-) (continued):
- arylomycin A2 (a lipohexapeptide-based natural product, inhibits SPase I by binding to non-overlapping subsites near the catalytic center in a noncovalent manner, binding mode, overview); Escherichia coli [Luo 2009]
- arylomycin C16; Staphylococcus epidermidis [Powers 2011]
- BAL0019193 (a morpholino-beta-sultam derivative, inhibits SPase I by binding to non-overlapping subsites near the catalytic center in a noncovalent manner, binding mode, overview); Escherichia coli [Luo 2009]
- benzyl (2S,5R,6S)-6-[(N-decanoyl-L-prolyl-L-threonyl-L-alanyl-L-asparaginyl)amino]-3,3-dimethyl-7-oxo-4-thia-1-azabicyclo[3.2.0]-heptane-2-carboxylate (beta-lactam lipopeptide, 36% inhibition at 0.1 mM); Staphylococcus aureus [Crauste 2011]
- beta-lactams; Escherichia coli [Kuo 1994]
- beta-mercaptoethanol; Pseudomonas aeruginosa [Engel 1998]
- Bromosuccinimide (inactivation by modification of tryptophan residues 300 and 310); Escherichia coli [Kim 1995]
- but site-directed mutagenesis implicates a Ser/Lys catalytic dyad in activity; Escherichia coli [Black 1993]
- Carboxyphenanthroline; Escherichia coli [Wolfe 1983]
- cholate; Escherichia coli [Wolfe 1983]
- Ciprofloxacin (1-cyclopropyl-6-fluoro-4-oxo-7-piperazin-1-ylquinoline-3-carboxylic acid); Yersinia pestis [Steed 2015]
- Cu2+; Escherichia coli [Kim 1995]
- decanoyl-AKAPSKIDD (complete inhibition at 0.2 mM); Staphylococcus aureus [Buzder-Lantos 2009]
- decanoyl-L-prolyl-L-threonyl-L-alanyl-L-asparaginyl-carboxamide (beta-lactam lipopeptide, 60% inhibition at 100 mM, removal of the beta-lactam moiety results in a loss of activity); Staphylococcus aureus [Crauste 2011]
- decanoyl-LTPTA (susceptible to classic protease inhibition, SpsB can be inhibited with a P1' proline); Staphylococcus aureus [Bruton 2003]
- decanoyl-LTPTAKAPS (7.1% inhibition at 0.2 mM); Staphylococcus aureus [Buzder-Lantos 2009]
- deoxycholate; Escherichia coli [Wolfe 1983]
- diethyldicarbonate; Escherichia coli [Kim 1995]
- diisopropyl fluorophosphate (partial inhibition); Pseudomonas aeruginosa [Engel 1998]
- dinitrophenol; Phormidium laminosum, Escherichia coli [Packer 1995, Wolfe 1983]
- dithiothreitol; Pseudomonas aeruginosa [Engel 1998]
- dithiothreitol (90% inhibition. Enzyme contains a redox-active Cys pair and requires disulfide bond formation between them for its activity in vitro); Arabidopsis thaliana [Midorikawa 2014]
- EDTA (mitochondrial Imp1p); Saccharomyces cerevisiae [Dalbey 1997]
- Hg2+; Escherichia coli [Kim 1995]
- L685,458 (exerts only a slight effect on signal peptide peptidase-catalysed maturation of p23 to p21 in the case of wild-type, but it almost completely abolishes this process in the case of the Con1/C3/VLV replicon); Homo sapiens [Pene 2009]
- lactacystin (proteasome inhibitor, presence in cells infected with mouse mammary tumor virus results in accumulation of uncleaved Rem relative to SP, consistent with SP retrotranslocation and proteasome escape before nuclear entry); Mus musculus [Byun 2010]
- Leader peptide of bacteriophage procoat (inhibits cleavage of M13 procoat or pre-maltose-binding protein); Escherichia coli [Wickner 1987]
- LTPTAKAPSKIDD (21.6% inhibition at 0.2 mM); Staphylococcus aureus [Buzder-Lantos 2009]
- MG132 (proteasome inhibitor, presence in cells infected with mouse mammary tumor virus results in accumulation of uncleaved Rem relative to SP, consistent with SP retrotranslocation and proteasome escape before nuclear entry); Mus musculus [Byun 2010]
- Mg2+ (above 1 mM); Escherichia coli [Tschantz 1994, Wolfe 1983]
- N-[(1S)-1-(chloroacetyl)-3-methylbutyl]-4-methylbenzenesulfonamide (total loss of enzyme activity); Pseudomonas aeruginosa [Engel 1998]
- N-[(2S)-4-[(2S)-1-decanoylpyrrolidin-2-yl]-2-(1-hydroxyethyl)-4-oxobutanoyl]-L-alanyl-N1-[(2S)-1-oxopropan-2-yl]-L-aspartamide (i.e. decanoyl-PTANA-aldehyde, inhibition by the synthetic substrate-based peptide aldehyde, overview. The length of the core lipopeptide can be reduced by removing several amino acids from both termini. Conversion of this peptide to an aldehyde. The signal peptide consists of three domains, a positively charged N-terminal domain, n-region, a hydrophobic middle domain, which contains usually 7-15 amino acids forming an alpha-helix, h-region, and a C-terminal domain, c-region, which is responsible for substrate recognition); Staphylococcus aureus [Buzder-Lantos 2009]
- N-hexadecanoyl-N-methylserylalanyl-N-[13-carboxy-3-[(6-deoxyhexopyranosyl)oxy]-4,18-dihydroxy-10-methyl-8,11-dioxo-9,12-diazatricyclo[13.3.1.12,6]icosa-1(19),2(20),3,5,15,17-hexaen-7-yl]-N-methylglycinamide; Streptococcus pneumoniae [Kulanthaivel 2004]
- N-hexadecanoyl-N-methylserylalanyl-N-[13-carboxy-3-[(6-deoxyhexopyranosyl)oxy]-4,18-dihydroxy-10-methyl-8,11-dioxo-9,12-diazatricyclo[13.3.1.12,6]icosa-1(19),2(20),3,5,15,17-hexaen-7-yl]-N-methylglycinamide (IC50: 190 nM); Escherichia coli [Kulanthaivel 2004]
- N-methyl-N-(12-methyltridecanoyl)serylalanyl-N-[13-carboxy-3-[(6-deoxyhexopyranosyl)oxy]-18-hydroxy-10-methyl-8,11-dioxo-9,12-diazatricyclo[13.3.1.12,6]icosa-1(19),2(20),3,5,15,17-hexaen-7-yl]-N-methylglycinamide; Streptococcus pneumoniae [Kulanthaivel 2004]
- N-methyl-N-(12-methyltridecanoyl)serylalanyl-N-[13-carboxy-3-[(6-deoxyhexopyranosyl)oxy]-18-hydroxy-10-methyl-8,11-dioxo-9,12-diazatricyclo[13.3.1.12,6]icosa-1(19),2(20),3,5,15,17-hexaen-7-yl]-N-methylglycinamide (IC50: 110 nM); Escherichia coli [Kulanthaivel 2004]
- N-methyl-N-(12-methyltridecanoyl)serylalanyl-N-[13-carboxy-3-[(6-deoxyhexopyranosyl)oxy]-4,18-dihydroxy-10-methyl-8,11-dioxo-9,12-diazatricyclo[13.3.1.12,6]icosa-1(19),2(20),3,5,15,17-hexaen-7-yl]-N-methylglycinamide; Streptococcus pneumoniae [Kulanthaivel 2004]
- N-methyl-N-(12-methyltridecanoyl)serylalanyl-N-[13-carboxy-3-[(6-deoxyhexopyranosyl)oxy]-4,18-dihydroxy-10-methyl-8,11-dioxo-9,12-diazatricyclo[13.3.1.12,6]icosa-1(19),2(20),3,5,15,17-hexaen-7-yl]-N-methylglycinamide (IC50: 110 nM); Escherichia coli [Kulanthaivel 2004]
- N-methyl-N-(13-methyltetradecanoyl)serylalanyl-N-[13-carboxy-3-[(6-deoxyhexopyranosyl)oxy]-18-hydroxy-10-methyl-8,11-dioxo-9,12-diazatricyclo[13.3.1.12,6]icosa-1(19),2(20),3,5,15,17-hexaen-7-yl]-N-methylglycinamide; Streptococcus pneumoniae [Kulanthaivel 2004]
- N-methyl-N-(13-methyltetradecanoyl)serylalanyl-N-[13-carboxy-3-[(6-deoxyhexopyranosyl)oxy]-18-hydroxy-10-methyl-8,11-dioxo-9,12-diazatricyclo[13.3.1.12,6]icosa-1(19),2(20),3,5,15,17-hexaen-7-yl]-N-methylglycinamide (IC50: 130 nM); Escherichia coli [Kulanthaivel 2004]
- N-methyl-N-(14-methylpentadecanoyl)serylalanyl-N-[13-carboxy-3-[(6-deoxyhexopyranosyl)oxy]-18-hydroxy-10-methyl-8,11-dioxo-9,12-diazatricyclo[13.3.1.12,6]icosa-1(19),2(20),3,5,15,17-hexaen-7-yl]-N-methylglycinamide; Streptococcus pneumoniae [Kulanthaivel 2004]
- N-methyl-N-(14-methylpentadecanoyl)serylalanyl-N-[13-carboxy-3-[(6-deoxyhexopyranosyl)oxy]-18-hydroxy-10-methyl-8,11-dioxo-9,12-diazatricyclo[13.3.1.12,6]icosa-1(19),2(20),3,5,15,17-hexaen-7-yl]-N-methylglycinamide (IC50: 130 nM); Escherichia coli [Kulanthaivel 2004]
- N-methyl-N-(14-methylpentadecanoyl)serylalanyl-N-[13-carboxy-3-[(6-deoxyhexopyranosyl)oxy]-4,18-dihydroxy-10-methyl-8,11-dioxo-9,12-diazatricyclo[13.3.1.12,6]icosa-1(19),2(20),3,5,15,17-hexaen-7-yl]-N-methylglycinamide; Streptococcus pneumoniae [Kulanthaivel 2004]
- N-methyl-N-(14-methylpentadecanoyl)serylalanyl-N-[13-carboxy-3-[(6-deoxyhexopyranosyl)oxy]-4,18-dihydroxy-10-methyl-8,11-dioxo-9,12-diazatricyclo[13.3.1.12,6]icosa-1(19),2(20),3,5,15,17-hexaen-7-yl]-N-methylglycinamide (IC50: 170 nM); Escherichia coli [Kulanthaivel 2004]
- N-methyl-N-pentadecanoylserylalanyl-N-[13-carboxy-3-[(6-deoxyhexopyranosyl)oxy]-18-hydroxy-10-methyl-8,11-dioxo-9,12-diazatricyclo[13.3.1.12,6]icosa-1(19),2(20),3,5,15,17-hexaen-7-yl]-N-methylglycinamide; Streptococcus pneumoniae [Kulanthaivel 2004]
- N-methyl-N-pentadecanoylserylalanyl-N-[13-carboxy-3-[(6-deoxyhexopyranosyl)oxy]-18-hydroxy-10-methyl-8,11-dioxo-9,12-diazatricyclo[13.3.1.12,6]icosa-1(19),2(20),3,5,15,17-hexaen-7-yl]-N-methylglycinamide (IC50: 130 nM); Escherichia coli [Kulanthaivel 2004]
- N-methyl-N-tetradecanoylserylalanyl-N-[13-carboxy-3-[(6-deoxyhexopyranosyl)oxy]-18-hydroxy-10-methyl-8,11-dioxo-9,12-diazatricyclo[13.3.1.12,6]icosa-1(19),2(20),3,5,15,17-hexaen-7-yl]-N-methylglycinamide; Streptococcus pneumoniae [Kulanthaivel 2004]
- N-methyl-N-tetradecanoylserylalanyl-N-[13-carboxy-3-[(6-deoxyhexopyranosyl)oxy]-18-hydroxy-10-methyl-8,11-dioxo-9,12-diazatricyclo[13.3.1.12,6]icosa-1(19),2(20),3,5,15,17-hexaen-7-yl]-N-methylglycinamide (IC50: 110 nM); Escherichia coli [Kulanthaivel 2004]
- NEM; Escherichia coli [Wolfe 1983]
- NEM (leader peptidase produced by replacing Ser90 with Cys); Escherichia coli [Tschantz 1993]
- Phenylglyoxal; Escherichia coli [Kim 1995]
- phenylmethyl sulfonyl fluoride (partial inhibition); Pseudomonas aeruginosa [Engel 1998]
- pre-protein including a proline at the +1 position (not cleaved, act as competitive inhibitors); Escherichia coli [Dalbey 1997]
- prop-2-en-1-yl (5S,6S)-6-[(2R)-2-hydroxypropyl]-7-oxo-4-thia-1-azabicyclo[3.2.0]hept-2-ene-2-carboxylate; Staphylococcus epidermidis, Yersinia pestis [Yeh 2018]
- prop-2-en-1-yl (5S,6S)-6-[(2R)-2-hydroxypropyl]-7-oxo-4-thia-1-azabicyclo[3.2.0]hept-2-ene-2-carboxylate (crystal structure of enzyme-bound 1, PDB ID 1B12); Escherichia coli [Yeh 2018]
- rifampicin; Staphylococcus epidermidis [Bockstael 2009b]
- SDS; Escherichia coli [Wolfe 1983]
- Signal peptides that include a Pro residue at position +1; Escherichia coli [Dalbey 1992]
- sodium chloride (above 160 mM); Escherichia coli [Tschantz 1994, Wolfe 1983]
- Synthetic leader peptide; Escherichia coli [Halpin 1989]

Ki:
- 0.00005 mM for N-methyl-N-(12-methyltridecanoyl)serylalanyl-N-[13-carboxy-3-[(6-deoxyhexopyranosyl)oxy]-18-hydroxy-10-methyl-8,11-dioxo-9,12-diazatricyclo[13.3.1.12,6]icosa-1(19),2(20),3,5,15,17-hexaen-7-yl]-N-methylglycinamide; Escherichia coli [Kulanthaivel 2004]
- 0.000058 mM for N-methyl-N-(14-methylpentadecanoyl)serylalanyl-N-[13-carboxy-3-[(6-deoxyhexopyranosyl)oxy]-18-hydroxy-10-methyl-8,11-dioxo-9,12-diazatricyclo[13.3.1.12,6]icosa-1(19),2(20),3,5,15,17-hexaen-7-yl]-N-methylglycinamide; Escherichia coli [Kulanthaivel 2004]
- 0.00011 mM for N-methyl-N-(12-methyltridecanoyl)serylalanyl-N-[13-carboxy-3-[(6-deoxyhexopyranosyl)oxy]-4,18-dihydroxy-10-methyl-8,11-dioxo-9,12-diazatricyclo[13.3.1.12,6]icosa-1(19),2(20),3,5,15,17-hexaen-7-yl]-N-methylglycinamide; Escherichia coli [Kulanthaivel 2004]
- 0.000158 mM for N-hexadecanoyl-N-methylserylalanyl-N-[13-carboxy-3-[(6-deoxyhexopyranosyl)oxy]-4,18-dihydroxy-10-methyl-8,11-dioxo-9,12-diazatricyclo[13.3.1.12,6]icosa-1(19),2(20),3,5,15,17-hexaen-7-yl]-N-methylglycinamide; Escherichia coli [Kulanthaivel 2004]

IC50:
- IC50 values of 0.63-3.95 microgram per ml; Escherichia coli [Yeh 2018]
- conversion of a substrate based peptide to an aldehyde results in a molecule with an IC(50) value of 0.09 micromol; Staphylococcus aureus [Buzder-Lantos 2009]
- 0.00009 mM for N-[(2S)-4-[(2S)-1-decanoylpyrrolidin-2-yl]-2-(1-hydroxyethyl)-4-oxobutanoyl]-L-alanyl-N1-[(2S)-1-oxopropan-2-yl]-L-aspartamide (pH not specified in the publication, temperature not specified in the publication); Staphylococcus aureus [Buzder-Lantos 2009]
- 0.00011 mM for N-methyl-N-(12-methyltridecanoyl)serylalanyl-N-[13-carboxy-3-[(6-deoxyhexopyranosyl)oxy]-18-hydroxy-10-methyl-8,11-dioxo-9,12-diazatricyclo[13.3.1.12,6]icosa-1(19),2(20),3,5,15,17-hexaen-7-yl]-N-methylglycinamide (IC50: 110 nM); Escherichia coli [Kulanthaivel 2004]
- 0.00011 mM for N-methyl-N-(12-methyltridecanoyl)serylalanyl-N-[13-carboxy-3-[(6-deoxyhexopyranosyl)oxy]-4,18-dihydroxy-10-methyl-8,11-dioxo-9,12-diazatricyclo[13.3.1.12,6]icosa-1(19),2(20),3,5,15,17-hexaen-7-yl]-N-methylglycinamide (IC50: 110 nM); Escherichia coli [Kulanthaivel 2004]
- 0.00011 mM for N-methyl-N-tetradecanoylserylalanyl-N-[13-carboxy-3-[(6-deoxyhexopyranosyl)oxy]-18-hydroxy-10-methyl-8,11-dioxo-9,12-diazatricyclo[13.3.1.12,6]icosa-1(19),2(20),3,5,15,17-hexaen-7-yl]-N-methylglycinamide (IC50: 110 nM); Escherichia coli [Kulanthaivel 2004]
- 0.00013 mM for N-methyl-N-(13-methyltetradecanoyl)serylalanyl-N-[13-carboxy-3-[(6-deoxyhexopyranosyl)oxy]-18-hydroxy-10-methyl-8,11-dioxo-9,12-diazatricyclo[13.3.1.12,6]icosa-1(19),2(20),3,5,15,17-hexaen-7-yl]-N-methylglycinamide (IC50: 130 nM); Escherichia coli [Kulanthaivel 2004]
- 0.00013 mM for N-methyl-N-(14-methylpentadecanoyl)serylalanyl-N-[13-carboxy-3-[(6-deoxyhexopyranosyl)oxy]-18-hydroxy-10-methyl-8,11-dioxo-9,12-diazatricyclo[13.3.1.12,6]icosa-1(19),2(20),3,5,15,17-hexaen-7-yl]-N-methylglycinamide (IC50: 130 nM); Escherichia coli [Kulanthaivel 2004]
- 0.00013 mM for N-methyl-N-pentadecanoylserylalanyl-N-[13-carboxy-3-[(6-deoxyhexopyranosyl)oxy]-18-hydroxy-10-methyl-8,11-dioxo-9,12-diazatricyclo[13.3.1.12,6]icosa-1(19),2(20),3,5,15,17-hexaen-7-yl]-N-methylglycinamide (IC50: 130 nM); Escherichia coli [Kulanthaivel 2004]
- 0.00017 mM for N-methyl-N-(14-methylpentadecanoyl)serylalanyl-N-[13-carboxy-3-[(6-deoxyhexopyranosyl)oxy]-4,18-dihydroxy-10-methyl-8,11-dioxo-9,12-diazatricyclo[13.3.1.12,6]icosa-1(19),2(20),3,5,15,17-hexaen-7-yl]-N-methylglycinamide (IC50: 170 nM); Escherichia coli [Kulanthaivel 2004]
- 0.00019 mM for N-hexadecanoyl-N-methylserylalanyl-N-[13-carboxy-3-[(6-deoxyhexopyranosyl)oxy]-4,18-dihydroxy-10-methyl-8,11-dioxo-9,12-diazatricyclo[13.3.1.12,6]icosa-1(19),2(20),3,5,15,17-hexaen-7-yl]-N-methylglycinamide (IC50: 190 nM); Escherichia coli [Kulanthaivel 2004]
- 0.0004 mM for arylomycin A2 (pH 8.0, 37°C, recombinant isozyme Sip2); Staphylococcus epidermidis [Bockstael 2009a]
- 0.0008 mM for arylomycin A2 (pH 8.0, 37°C, recombinant isozyme Sip3); Staphylococcus epidermidis [Bockstael 2009a]
- 0.001 mM for arylomycin A2 (pH 8.0, 37°C); Staphylococcus aureus [Rao 2009]

KM:
- effect of the length of the polypeptide substrate in the Km-value; Escherichia coli [Dev 1990]
- enzyme follows simple first-order kinetics, pseudo-first-order rate constant, overview; Staphylococcus aureus [Rao 2009]
- 0.0006 mM for Y-NO2-FSASALAKIK-2-aminobenzoyl-NH2 (pH 8.1, 37°C); Escherichia coli [Stein 2000]
- 0.0165 mM for pro-ompA-nuclease (pH 8.0); Escherichia coli [Dalbey 1997]
- 0.0165 mM for pro-OmpA-nuclease A; Escherichia coli [Chatterjee 1995]
- 0.0166 mM for preprotein substrate PONA (pH 8.0, 37°C, A14PONA mutant, SipS); Bacillus subtilis [Carlos 2000]
- 0.0192 mM for preprotein substrate PONA (pH 8.0, 37°C, Lep); Escherichia coli [Carlos 2000]
- 0.029 mM for decanoyl-LTPTAKAASKIDD-OH (pH 8.5, 37°C); Staphylococcus aureus [Bruton 2003]
- 0.032 mM for pro-OmpA-nuclease A; Escherichia coli [Tschantz 1995]
- 0.0328 mM for YFSASALA-4-methylcoumarin 7-amide (pH 8.1, 37°C); Escherichia coli [Stein 2000]
- 0.0339 mM for YFSASALA-4-methylcoumarin 7-amide (pH 8.1, 37°C, nD2O 0.21); Escherichia coli [Stein 2000]
- 0.034 mM for YFSASALA-4-methylcoumarin 7-amide (pH 8.1, 37°C, nD2O 0.43); Escherichia coli [Stein 2000]
- 0.0347 mM for YFSASALA-4-methylcoumarin 7-amide (pH 8.1, 37°C, nD2O 0.64); Escherichia coli [Stein 2000]
- 0.0354 mM for YFSASALA-4-methylcoumarin 7-amide (pH 8.1, 37°C, nD2O 0.85); Escherichia coli [Stein 2000]
- 0.0425 mM for preprotein substrate PONA (pH 8.0, 37°C, A14PONA mutant, Lep); Escherichia coli [Carlos 2000]
- 0.044 mM for preprotein substrate PONA (pH 8.0, 37°C, SipS); Bacillus subtilis [Carlos 2000]
- 0.05 mM for alkaline phosphatase signal peptide fused to full-length mammalian cytochrome b5 (pH 7.5, 37°C); Escherichia coli [Gallagher 2001]
- 0.11 mM for Y-NO2-FSASALAKIK-2-aminobenzoyl-NH2 (pH 8.1, 37°C); Escherichia coli [Stein 2000]
- 0.319 mM for tosyl-Gly-Pro-Lys-p-nitroanilide (pH 10.0, 25°C); Pseudomonas aeruginosa [Engel 1998]
- 0.33 mM for Phe-Ser-Ala-Ser-Ala-Leu-Ala-Lys-Ile; Escherichia coli [Tschantz 1994]
- 0.43 mM for FSASALAKI (37°C, pH 7.7, mutant enzyme R318A); Escherichia coli [Kim 2004]
- 0.49 mM for FSASALAKI (37°C, pH 7.7, mutant enzyme R127A); Escherichia coli [Kim 2004]
- 0.49 mM for FSASALAKI (37°C, pH 7.7, mutant enzyme R275A); Escherichia coli [Kim 2004]
- 0.49 mM for FSASALAKI (37°C, pH 7.7, mutant enzyme R282A); Escherichia coli [Kim 2004]
- 0.49 mM for FSASALAKI (37°C, pH 7.7, mutant enzyme R315K); Escherichia coli [Kim 2004]
- 0.52 mM for FSASALAKI (37°C, pH 7.7, mutant enzyme R146A); Escherichia coli [Kim 2004]
- 0.52 mM for FSASALAKI (37°C, pH 7.7, mutant enzyme R198A); Escherichia coli [Kim 2004]
- 0.52 mM for FSASALAKI (37°C, pH 7.7, mutant enzyme R226A); Escherichia coli [Kim 2004]
- 0.52 mM for FSASALAKI (37°C, pH 7.7, mutant enzyme R236A); Escherichia coli [Kim 2004]
- 0.52 mM for FSASALAKI (37°C, pH 7.7, mutant enzyme R295A); Escherichia coli [Kim 2004]
- 0.52 mM for FSASALAKI (37°C, pH 7.7, wild-type enzyme); Escherichia coli [Kim 2004]
- 0.52 mM for Phe-Ser-Ala-Ser-Ala-Leu-Ala-Lys-Ile; Escherichia coli [Kim 1995]
- 0.53 mM for FSASALAKI (37°C, pH 7.7, mutant enzyme R222K); Escherichia coli [Kim 2004]
- 0.53 mM for FSASALAKI (37°C, pH 7.7, mutant enzyme R318A); Escherichia coli [Kim 2004]
- 0.54 mM for FSASALAKI (37°C, pH 7.7, mutant enzyme R222A); Escherichia coli [Kim 2004]
- 0.55 mM for FSASALAKI (37°C, pH 7.7, mutant enzyme R199A); Escherichia coli [Kim 2004]
- 0.57 mM for FSASALAKI (37°C, pH 7.7, mutant enzyme R315A); Escherichia coli [Kim 2004]
- 0.63 mM for FSASALAKI (37°C, pH 7.7, mutant enzyme R77K); Escherichia coli [Kim 2004]
- 0.67 mM for FSASALAKI (37°C, pH 7.7, mutant enzyme R77A); Escherichia coli [Kim 2004]
- 0.727 mM for Val-Leu-Lys-p-nitroanilide (pH 10.0, 25°C); Pseudomonas aeruginosa [Engel 1998]
- 0.8 mM for FSASALAKI (pH 8.1, 37°C); Escherichia coli [Stein 2000]
- 0.988 mM for decanoyl-LT-P-TAKA-A-SKIDD-OH (pH 8.5, 37°C); Escherichia coli [Bruton 2003]
- 1 mM for Phe-Ser-Ala-Ser-Ala-Leu-Ala-Lys-Ile-NH2; Escherichia coli [Tschantz 1994]

kcat:
- effect of the length of the polypeptide chain of substrates on the turnover number; Escherichia coli [Dev 1990]
- 0.00028 s-1 for YFSASALA-4-methylcoumarin 7-amide (pH 8.1, 37°C, nD2O 0.85); Escherichia coli [Stein 2000]
- 0.00034 s-1 for YFSASALA-4-methylcoumarin 7-amide (pH 8.1, 37°C, nD2O 0.64); Escherichia coli [Stein 2000]
- 0.000407 s-1 for YFSASALA-4-methylcoumarin 7-amide (pH 8.1, 37°C, nD2O 0.43); Escherichia coli [Stein 2000]
- 0.000467 s-1 for YFSASALA-4-methylcoumarin 7-amide (pH 8.1, 37°C, nD2O 0.21); Escherichia coli [Stein 2000]
- 0.000528 s-1 for YFSASALA-4-methylcoumarin 7-amide (pH 8.1, 37°C); Escherichia coli [Stein 2000]
- 0.001-0.01 s-1 for Y-NO2-FSASALAKIK-2-aminobenzoyl-NH2 (pH 8.1, 37°C); Escherichia coli [Stein 2000]
- 0.014 s-1 for preprotein substrate PONA (pH 8.0, 37°C, A14PONA mutant, SipS); Bacillus subtilis [Carlos 2000]
- 0.0212 s-1 for Phe-Ser-Ala-Ser-Ala-Leu-Ala-Lys-Ile; Escherichia coli [Tschantz 1994]
- 0.024 s-1 for Phe-Ser-Ala-Ser-Ala-Leu-Ala-Lys-Ile; Escherichia coli [Kim 1995]
- 0.03 s-1 for FSASALA-KI (pH 8.1, 37°C); Escherichia coli [Stein 2000]
- 0.033 s-1 for Phe-Ser-Ala-Ser-Ala-Leu-Ala-Lys-Ile-NH2; Escherichia coli [Tschantz 1994]
- 0.034 s-1 for preprotein substrate PONA (pH 8.0, 37°C, SipS); Bacillus subtilis [Carlos 2000]
- 0.037 s-1 for FSASALAKI (37°C, pH 7.7, mutant enzyme R318A); Escherichia coli [Kim 2004]
- 0.04-1.97 s-1 for pro-ompA-nuclease (pH 8.0, 37°C); Escherichia coli [Suciu 1997, Dalbey 1997]
- 0.043 s-1 for preprotein substrate PONA (pH 8.0, 37°C, A14PONA mutant, Lep); Escherichia coli [Carlos 2000]
- 0.08 s-1 for FSASALAKI (37°C, pH 7.7, mutant enzyme R318A); Escherichia coli [Kim 2004]
- 0.248 s-1 for FSASALAKI (37°C, pH 7.7, mutant enzyme R77A); Escherichia coli [Kim 2004]
- 0.27 s-1 for FSASALAKI (37°C, pH 7.7, mutant enzyme R222A); Escherichia coli [Kim 2004]
- 0.32 s-1 for FSASALAKI (37°C, pH 7.7, mutant enzyme R222K); Escherichia coli [Kim 2004]
- 0.42 s-1 for FSASALAKI (37°C, pH 7.7, mutant enzyme R315A); Escherichia coli [Kim 2004]
- 0.71 s-1 for FSASALAKI (37°C, pH 7.7, mutant enzyme R77K); Escherichia coli [Kim 2004]
- 0.96 s-1 for FSASALAKI (37°C, pH 7.7, mutant enzyme R226A); Escherichia coli [Kim 2004]
- 1 s-1 for FSASALAKI (37°C, pH 7.7, mutant enzyme R275A); Escherichia coli [Kim 2004]
- 1.02 s-1 for FSASALAKI (37°C, pH 7.7, mutant enzyme R315K); Escherichia coli [Kim 2004]
- 1.11 s-1 for FSASALAKI (37°C, pH 7.7, mutant enzyme R127A); Escherichia coli [Kim 2004]
- 1.11 s-1 for FSASALAKI (37°C, pH 7.7, mutant enzyme R198A); Escherichia coli [Kim 2004]
- 1.2 s-1 for FSASALAKI (37°C, pH 7.7, mutant enzyme R282A); Escherichia coli [Kim 2004]
- 1.2 s-1 for FSASALAKI (37°C, pH 7.7, mutant enzyme R295A); Escherichia coli [Kim 2004]
- 1.31 s-1 for FSASALAKI (37°C, pH 7.7, mutant enzyme R199A); Escherichia coli [Kim 2004]
- 1.31 s-1 for FSASALAKI (37°C, pH 7.7, mutant enzyme R236A); Escherichia coli [Kim 2004]
- 1.44 s-1 for FSASALAKI (37°C, pH 7.7, mutant enzyme R146A); Escherichia coli [Kim 2004]
- 1.44 s-1 for FSASALAKI (37°C, pH 7.7, wild-type enzyme); Escherichia coli [Kim 2004]
- 1.5 s-1 for Y-NO2-FSASALAKIK-2-aminobenzoyl-NH2 (pH 8.1, 37°C); Escherichia coli [Stein 2000]
- 11 s-1 for alkaline phosphatase signal peptide fused to full-length mammalian cytochrome b5 (pH 7.5, 37°C); Escherichia coli [Gallagher 2001]
- 110 s-1 for Ala-Ala-Phe-4-methylcoumaryl-7-amide (60°C, pH 10.0, mutant enzyme S128A); Thermococcus kodakarensis [Matsumi 2006]
- 16 s-1 for Ala-Ala-Phe-4-methylcoumaryl-7-amide (60°C, pH 10.0, mutant enzyme E227A); Thermococcus kodakarensis [Matsumi 2006]
- 16 s-1 for Ala-Ala-Phe-4-methylcoumaryl-7-amide (60°C, pH 10.0, wild-type enzyme); Thermococcus kodakarensis [Matsumi 2006]
- 2 s-1 for Ala-Ala-Phe-4-methylcoumaryl-7-amide (60°C, pH 10.0, mutant enzyme R221A); Thermococcus kodakarensis [Matsumi 2006]
- 21 s-1 for Ala-Ala-Phe-4-methylcoumaryl-7-amide (60°C, pH 10.0, mutant enzyme E226A); Thermococcus kodakarensis [Matsumi 2006]
- 23 s-1 for Ala-Ala-Phe-4-methylcoumaryl-7-amide (60°C, pH 10.0, mutant enzyme K150A); Thermococcus kodakarensis [Matsumi 2006]
- 23 s-1 for Ala-Ala-Phe-4-methylcoumaryl-7-amide (60°C, pH 10.0, mutant enzyme R250A); Thermococcus kodakarensis [Matsumi 2006]
- 25 s-1 for Ala-Ala-Phe-4-methylcoumaryl-7-amide (60°C, pH 10.0, mutant enzyme D277A); Thermococcus kodakarensis [Matsumi 2006]
- 3 s-1 for pro-OmpA-nuclease A; Escherichia coli [Tschantz 1995]
- 37 s-1 for Ala-Ala-Phe-4-methylcoumaryl-7-amide (60°C, pH 10.0, mutant enzyme Y165A); Thermococcus kodakarensis [Matsumi 2006]
- 4 s-1 for Ala-Ala-Phe-4-methylcoumaryl-7-amide (60°C, pH 10.0, mutant enzyme S184A); Thermococcus kodakarensis [Matsumi 2006]
- 418 s-1 for decanoyl-LTPTAKAASKIDD-OH (pH 8.5, 37°C); Staphylococcus aureus [Bruton 2003]
- 44 s-1 for preprotein substrate PONA (pH 8.0, 37°C, Lep); Escherichia coli [Carlos 2000]
- 5 s-1 for pro-ompA-nuclease (pH 8.0, 37.5°C); Escherichia coli [Suciu 1997]
- 67 s-1 for decanoyl-LTPTAKAASKIDD-OH (pH 8.5, 37°C); Staphylococcus aureus [Bruton 2003]
- 8.6 s-1 for Ala-Ala-Phe-4-methylcoumaryl-7-amide (60°C, pH 10.0, mutant enzyme H191A); Thermococcus kodakarensis [Matsumi 2006]
- 8.73 s-1 for pro-ompA-nuclease (pH 8.0, 37°C); Escherichia coli [Suciu 1997, Dalbey 1997]
- 8.73 s-1 for pro-OmpA-nuclease A; Escherichia coli [Chatterjee 1995]
- 8.8 s-1 for Ala-Ala-Phe-4-methylcoumaryl-7-amide (60°C, pH 10.0, mutant enzyme D215A); Thermococcus kodakarensis [Matsumi 2006]
- 9.1 s-1 for Ala-Ala-Phe-4-methylcoumaryl-7-amide (60°C, pH 10.0, mutant enzyme K209A); Thermococcus kodakarensis [Matsumi 2006]

kcat/KM:
- 0.059 mM-1 s-1 for SpsB (pH 8.0, 37°C, self-cleavage, truncated enzyme mutant); Staphylococcus aureus [Rao 2009]
- 1.85 mM-1 s-1 for SpsB (pH 8.0, 37°C, self-cleavage, full-length enzyme); Staphylococcus aureus [Rao 2009]

References:
[Packer 1995] Packer, J.C.L.; Andre, D.; Howe, C.J. Cloning and sequence analysis of a signal peptidase I from the thermophilic cyanobacterium Phormidium laminosum (1995), Plant Mol. Biol., 27, 199-204.
[Tschantz 1994] Tschantz, W.R.; Dalbey, R.E. Bacterial leader peptidase 1 (1994), Methods Enzymol., 244, 285-301.
[Tschantz 1993] Tschantz, W.R.; Sung, M.; Delgado-Partin, V.M.; Dalbey, R.E. A serine and a lysine residue implicated in the catalytic mechanism of the Escherichia coli leader peptidase (1993), J. Biol. Chem., 268, 27349-27354.
[Black 1993] Black, M.T. Evidence that the catalytic activity of prokaryote leader peptidase depends upon the operation of a serine-lysine catalytic dyad (1993), J. Bacteriol., 175, 4957-4961.
[Wolfe 1983] Wolfe, P.B.; Zwizinski, C.; Wickner, W. Purification and characterization of leader peptidase from Escherichia coli (1983), Methods Enzymol., 97, 40-46.
[Dalbey 1992] Dalbey, R.E.; von Heijne, G. Signal peptidases in prokaryotes and eukaryotes--a new protease family [published erratum appears in Trends Biochem Sci 1993 Jan;18(1):25] (1992), Trends Biochem. Sci., 17, 474-478.
[Kuo 1994] Kuo, D.; Weidner, J.; Griffin, P.; Shah, S.K.; Knight, W.B. Determination of the kinetic parameters of Escherichia coli leader peptidase activity using a continuous assay: the pH dependence and time-dependent inhibition by beta-lactams are consistent with a novel serine protease mechanism (1994), Biochemistry, 33, 8347-8354.
[Chatterjee 1995] Chatterjee, S.; Suciu, D.; Dalbey, R.E.; Kahn, P.C.; Inouye, M. Determination of Km and kcat for signal peptidase I using a full length secretory precursor, pro-OmpA-nuclease A (1995), J. Mol. Biol., 254, 311-314.
[Tschantz 1995] Tschantz, W.R.; Paetzel, M.; Cao, G.; Suciu, D.; Inouye, M.; Dalbey, R.E. Characterization of a soluble, catalytically active form of Escherichia coli leader peptidase: requirement of detergent or phospholipid for optimal activity (1995), Biochemistry, 34, 3935-3941.
[Kim 1995] Kim, Y.T.; Muramatsu, T.; Takahashi, K. Leader peptidase from Escherichia coli: overexpression, characterization, and inactivation by modification of tryptophan residues 300 and 310 with N-bromosuccinimide (1995), J. Biochem., 117, 535-544.
[Wickner 1987] Wickner, W.; Moore, K.; Dibb, N.; Geissert, D.; Rice, M. Inhibition of purified Escherichia coli leader peptidase by the leader (signal) peptide of bacteriophage M13 procoat (1987), J. Bacteriol., 169, 3821-3822.
[Halpin 1989] Halpin, C.; Elderfield, P.D.; James, H.E.; Zimmermann, R.; Dunbar, B.; Robinson, C. The reaction specificities of the thylakoidal processing peptidase and Escherichia coli leader peptidase are identical (1989), EMBO J., 82, 3917-3921.
[Dev 1990] Dev, I.K.; Ray, P.H.; Novak, P. Minimum substrate sequence for signal peptidase I of Escherichia coli (1990), J. Biol. Chem., 265, 20069-20072.
[Stein 2000] Stein, R.L.; Barbosa, M.D.F.S.; Bruckner, R. Kinetic and mechanistic studies of signal peptidase I from Escherichia coli (2000), Biochemistry, 39, 7973-7983.
[Gallagher 2001] Gallagher, J.; Kaderbhai, N.N.; Kaderbhai, M.A. Kinetic constants of signal peptidase I using cytochrome b5 as a precursor substrate (2001), Biochim. Biophys. Acta, 1550, 1-5.
[Bruton 2003] Bruton, G.; Huxley, A.; O'Hanlon, P.; Orlek, B.; Eggleston, D.; Humphries, J.; Readshaw, S.; West, A.; Ashman, S.; Brown, M.; Moore, K.; Pope, A.; O'Dwyer, K.; Wang, L. Lipopeptide substrates for SpsB, the Staphylococcus aureus type I signal peptidase: design, conformation and conversion to alpha-ketoamide inhibitors (2003), Eur. J. Med. Chem., 38, 351-356.
[Engel 1998] Engel, L.S.; Hill, J.M.; Caballero, A.R.; Green, L.C.; O'Callaghan, R.J. Protease IV, a unique extracellular protease and virulence factor from Pseudomonas aeruginosa (1998), J. Biol. Chem., 273, 16792-16797.
[Carlos 2000] Carlos, J.L.; Paetzel, M.; Brubaker, G.; Karla, A.; Ashwell, C.M.; Lively, M.O.; Cao, G.; Bullinger, P.; Dalbey, R.E. The role of the membrane-spanning domain of type I signal peptidases in substrate cleavage site selection (2000), J. Biol. Chem., 275, 38813-38822.
[Suciu 1997] Suciu, D.; Chatterjee, S.; Inouye, M. Catalytic efficiency of signal peptidase I of Escherichia coli is comparable to that of members of the serine protease family (1997), Protein Eng., 10, 1057-1060.
[Dalbey 1997] Dalbey, R.E.; Lively, M.O.; Bron,S.; Van Diijl, J.M. The chemistry and enzymology of the type I signal peptidases (1997), Protein Sci., 6, 1129-1138.
[Kim 2004] Kim, Y.T.; Kurita, R.; Kojima, M.; Nishii, W.; Tanokura, M.; Muramatsu, T.; Ito, H.; Takahashi, K. Identification of arginine residues important for the activity of Escherichia coli signal peptidase I (2004), Biol. Chem., 385, 381-388.
[Kulanthaivel 2004] Kulanthaivel, P.; Kreuzman, A.J.; Strege, M.A.; Belvo, M.D.; Smitka, T.A.; Clemens, M.; Swartling, J.R.; Minton, K.L.; Zheng, F.; Angleton, E.L.; Mullen, D.; Jungheim, L.N.; Klimkowski, V.J.; Nicas, T.I.; Thompson, R.C.; Peng, S.B. Novel lipoglycopeptides as inhibitors of bacterial signal peptidase I (2004), J. Biol. Chem., 279, 36250-36258.
[Matsumi 2006] Matsumi, R.; Atomi, H.; Imanaka, T. Identification of the amino acid residues essential for proteolytic activity in an archaeal signal peptide peptidase (2006), J. Biol. Chem., 281, 10533-10539.
[Buzder-Lantos 2009] Buzder-Lantos, P.; Bockstael, K.; Anne, J.; Herdewijn, P. Substrate based peptide aldehyde inhibits bacterial type I signal peptidase (2009), Bioorg. Med. Chem. Lett., 19, 2880-2883.
[Pene 2009] Pene, V.; Hernandez, C.; Vauloup-Fellous, C.; Garaud-Aunis, J.; Rosenberg, A.R. Sequential processing of hepatitis C virus core protein by host cell signal peptidase and signal peptide peptidase: a reassessment (2009), J. Viral Hepat., 16, 705-715.
[Luo 2009] Luo, C.; Roussel, P.; Dreier, J.; Page, M.G.; Paetzel, M. Crystallographic analysis of bacterial signal peptidase in ternary complex with arylomycin A2 and a beta-sultam inhibitor (2009), Biochemistry, 48, 8976-8984.
[Rao 2009] Rao, S.; Bockstael, K.; Nath, S.; Engelborghs, Y.; Anne, J.; Geukens, N. Enzymatic investigation of the Staphylococcus aureus type I signal peptidase SpsB - implications for the search for novel antibiotics (2009), FEBS J., 276, 3222-3234.
[Bockstael 2009a] Bockstael, K.; Geukens, N.; Rao, C.V.; Herdewijn, P.; Anne, J.; Van Aerschot, A. An easy and fast method for the evaluation of Staphylococcus epidermidis type I signal peptidase inhibitors (2009), J. Microbiol. Methods, 78, 231-237.
[Bockstael 2009b] Bockstael, K.; Geukens, N.; Van Mellaert, L.; Herdewijn, P.; Anne, J.; Van Aerschot, A. Evaluation of the type I signal peptidase as antibacterial target for biofilm-associated infections of Staphylococcus epidermidis (2009), Microbiology, 155, 3719-3729.
[Crauste 2011] Crauste, C.; Froeyen, M.; Anne, J.; Herdewijn, P. Asymmetric synthesis of new beta-lactam lipopeptides as bacterial signal peptidase I inhibitors (2011), Eur. J. Org. Chem., 2011, 3437-3449.
[Powers 2011] Powers, M.E.; Smith, P.A.; Roberts, T.C.; Fowler, B.J.; King, C.C.; Trauger, S.A.; Siuzdak, G.; Romesberg, F.E. Type I signal peptidase and protein secretion in Staphylococcus epidermidis (2011), J. Bacteriol., 193, 340-348.
[Byun 2010] Byun, H.; Halani, N.; Mertz, J.A.; Ali, A.F.; Lozano, M.M.; Dudley, J.P. Retroviral Rem protein requires processing by signal peptidase and retrotranslocation for nuclear function (2010), Proc. Natl. Acad. Sci. USA, 107, 12287-12292.
[Midorikawa 2014] Midorikawa, T.; Endow, J.K.; Dufour, J.; Zhu, J.; Inoue, K. Plastidic type I signal peptidase 1 is a redox-dependent thylakoidal processing peptidase (2014), Plant J., 80, 592-603.
[Yeh 2018] Yeh, C.H.; Walsh, S.I.; Craney, A.; Tabor, M.G.; Voica, A.F.; Adhikary, R.; Morris, S.E.; Romesberg, F.E. Optimization of a beta-lactam scaffold for antibacterial activity via the inhibition of bacterial type I signal peptidase (2018), ACS Med. Chem. Lett., 9, 376-380 .
[Steed 2015] Steed, D.B.; Liu, J.; Wasbrough, E.; Miller, L.; Halasohoris, S.; Miller, J.; Somerville, B.; Hershfield, J.R.; Romesberg, F.E. Origins of Yersinia pestis sensitivity to the arylomycin antibiotics and the inhibition of type I signal peptidase (2015), Antimicrob. Agents Chemother., 59, 3887-3898 .